Protein: H2ac4 (H2A clustered histone 4)
Species: Mus musculus
Database: PhosphoSitePlus regulatory sites
Protein type: DNA-binding
UniProt: C0HKE1

Modified sites with a known effect (4):
- K5 acetylation: ___SGRGkQGGKARA | domain Histone | function: protein degradation | process: cell cycle regulation | note: Arrested round spermatids containing PSMA8 are involved in acetyation-dependent degradation of histones during prophase I. | PMID 31437213
- R88 monomethylation: RHLQLAIrNDEELNK | domain Histone | process: chromatin organization, altered | note: regulation of senescence-related epigenetics modification | PMID 19434510
- K118 ubiquitylation: IQAVLLPkKTESHHK | domain Histone_H2A_C | function: molecular association, regulation; ubiquitination | process: cell cycle regulation; cell growth, induced; transcription, altered; transcription, inhibited | protein binding: FBXL10 (induced) | other binding: DNA (induced) | PMID 23256043; 23395003; 24025767; 24070375
- K119 ubiquitylation: QAVLLPKkTESHHKA | domain Histone_H2A_C | function: molecular association, regulation; ubiquitination; intracellular localization | process: cell cycle regulation; DNA repair, induced; cell growth, inhibited; transcription, induced; transcription, inhibited | protein binding: DNMT3A (induced) | other binding: DNA (induced) | note: H2AK119ub1 at the actively transcribed genes marked by H3K4me3 ; H2AK119ub1 was with other modications and worked with H3K27me3 to inhibit transcription. | PMID 26272920; 26716510; 26748827; 29765032; 30428357; 33986537; 35640597
